Curated chemical-gene interactions, Comparative Toxicogenomics Database
Organism: Cricetulus griseus

The compound metabolite results in increased mutagenesis of gene:
- HPRT1 (PMID 17686921)

Compound: 4-chlorobiphenyl (MeSH C006983)
